Caption: (A) Canonical BMP signaling pathway. Upon BMP binding to type II receptor (BMPRII), type I receptor BMPRI is phosphorylated. Activated BMPRI phosphorylates SMAD1 or 5 which heterodimerizes with SMAD4 to up regulate MIXL1 expression. (B) BMPR1 mediated signal is hypothesized to induce endogenous MIXL1 expression in KG1, OCI-ML2, ML3 and K562 cell lines. These cells are sensitive to BMPR1 inhibitor LDN-193189. Enforced expression of MIXL1 in U937 cells 1MIXL1 is independent of BMP signaling and therefore insensitive to LDN-193189. In HL60 and U937 cells which are insensitive to LDN-193189, the pathway may be absent or modified.
Paper: A role for BMP-induced homeobox gene MIXL1 in acute myelogenous leukemia and identification of type I BMP receptor as a potential target for therapy. Aaron Raymond, et al. Oncotarget. 2014 Dec;5(24):12675-12693. PMC4350356, F7
Pathway figure: Role for BMP-induced homeobox gene MIXL1 in acute myelogenous leukemia and identification of type I BMP receptor as a potential target for therapy
